Pathway figure: P450-mediated metabolic activation of 3MI, and consequent GSH-adduct formation
Paper: The Pneumotoxin 3-Methylindole Is a Substrate and a Mechanism-Based Inactivator of CYP2A13, a Human Cytochrome P450 Enzyme Preferentially Expressed in the Respiratory Tract. Jaime D'Agostino, et al. Drug Metab Dispos. 2009 Oct;37(10):2018-2027. PMC2769036, S1

Caption: P450-mediated metabolic activation of 3MI, and consequent GSH-adduct formation. Pathway A represents dehydrogenation, whereas pathway B represents epoxidation.
